# wcaKLM

Organism: Escherichia coli K-12 MG1655
Source: RegulonDB 14.5
Location: 2114502-2118404, reverse strand
Promoter sequences: the transcription start is the capital letter

Genes in order:
1. wcaK (b2045): colanic acid biosynthesis pyruvyl transferase WcaK
2. wcaL (b2044): putative colanic acid biosynthesis glycosyl transferase WcaL
3. wcaM (b2043): putative colanic acid biosynthesis protein WcaM

Transcription units:
- wcaK, wcaL, wcaM. Weak evidence.
